An enzyme

This enzyme is Transferred to 3.4.15.5.
EC 3.4.15.3
Class: Hydrolases > Acting on peptide bonds (peptidases) > Peptidyl-dipeptidases

Comment
  Transferred entry: dipeptidyl carboxypeptidase. Now EC 3.4.15.5, peptidyl-dipeptidase Dcp

History
  EC 3.4.15.3 created 1981, modified 1989, deleted 1996
